diflufenzopyr
Homo sapiens, Comparative Toxicogenomics Database, MeSH C471764

Effects on cell and tissue processes:
- [sodium arsenite affects benzene metabolic process] which results in increased abundance of diflufenzopyr, in Hep G2 Cells (PMID 38734222)
